Possible Homo sapiens genes, matched automatically to the figure's text: CILK1, SMO, IFT20, OFD1, SUFU, GSK3B, GLI1, GLI3, GLI2, MLST8, ATG7, DEPTOR

Caption: A working model for CILK1 signalling. The activity of CILK1 can be regulated by phosphorylation of the TDY motif and the conserved N-terminal regulatory site Tyr15. CILK1 is localized to the primary cilium, which provides a unique cellular environment with higher concentration of second messengers such as calcium and cyclic AMP, and many signalling outputs such as GPCR, Hedgehog, PDGFRα, TGFβ, and WNT. How CILK1 is up and down regulated in this unique signalling environment is largely unknown. Four candidate substrates (KIF3A, Scythe, Raptor, and GSK3β) for CILK1 have been identified that can potentially mediate CILK1 effect on cilia structure, signalling, and function. (1) KIF3A is in the kinesin II motor complex that mediates anterograde IFT (intraflagellar transport), which is essential for cilia formation and maintenance. (2) Scythe is a co-chaperone protein that has a critical role in autophagy by modulating the acetylation of p53 and ATG7. Autophagy regulates ciliogenesis by controlling the levels of ciliary proteins IFT20 and OFD1 through autophagic degradation. (3) Raptor is a key regulatory protein for mTOR in mTORC1, which can regulate cilia length or ciliogenesis through an unknown mechanism. (4) GSK3β is a positive regulator of ciliogenesis and ciliary Hedgehog signalling pathway. How these substrates mediate CILK1 effects on cilia morphology and function is still poorly defined.
Paper: Ciliogenesis associated kinase 1 (CILK1): targets and functions in various organ systems. Zheng Fu, et al. FEBS Lett. ;593(21):2990-3002. PMC6848764, F2
Pathway figure: Working model for CILK1 signalling
